Action in lymphoma
Sequencing of Anti-CD19 Therapies in the Management of Diffuse Large B-Cell Lymphoma. Joseph Lownik, et al. Clin Cancer Res. 2024 Jul 15;30(14). PMC11247318, F1

Mechanisms of action in lymphoma. A, CD19 signaling pathway. B, Interaction of treatments with a lymphoma cell. ADCC, antibody-dependent cellular cytotoxicity; ADCP, antibody-dependent cellular phagocytosis; NK, natural killer; PBD, pyrrolobenzodiazepine

Possible Homo sapiens genes, matched automatically to the figure's text: CD19, BTK, LYN, SYK, CD28, IFNG, TNF
